# Pivagabine (INN)
KEGG drug D07342

Properties
  Formula: C9H17NO3
  Exact mass: 187.1208
  Mol weight: 187.24

Efficacy
  Antianxiety, Antidepressant

Interactions
  Drug interaction

Classification
  Anatomical Therapeutic Chemical (ATC) classification > N NERVOUS SYSTEM > N06 PSYCHOANALEPTICS > N06A ANTIDEPRESSANTS > N06AX Other antidepressants > N06AX15 Pivagabine

Comment
  GABA (gamma-aminobutyric acid) mimetic
  ATC code: N06AX15

Cross-references
  CAS: 69542-93-4
  PubChem: 51091679
  LigandBox: D07342
  J-GLOBAL: J77.615G
